A pathway in Homo sapiens.

How the pathway is wired (the order is not curated; it follows the arrows of the diagram):
1. TNF-alpha binds TNFR (TNFRSF1A)
2. TNFR (TNFRSF1A) leads to nSMase2 (SMPD3) {P} (dashed line; PMID 33033337)
3. Palmitate -- Palmitate [skeletal muscle cell] (catalysed by CD36/FAT)
4. Palmitate [skeletal muscle cell] is converted to Palmitoyl-CoA [skeletal muscle cell] (catalysed by ACSL1 [skeletal muscle cell]; PMID 4722436)
5. Palmitoyl-CoA [skeletal muscle cell] is converted to ceramide [skeletal muscle cell] (promoted by [Sphingolipid pathway] [skeletal muscle cell])
6. Palmitoyl-CoA [skeletal muscle cell] stimulates AMPK (PRKAG3) {P} [skeletal muscle cell] (inhibited by OA [skeletal muscle cell]; PMID 29290500)
7. ceramide [skeletal muscle cell] is converted to Sphingomyelin [skeletal muscle cell] (PMID 33738905)
8. ceramide [skeletal muscle cell] stimulates ER Stress [endoplasmic reticulum]
9. ceramide [skeletal muscle cell] inhibits Insulin promoter (MAFA, PDX1) (PMID 25814122)
10. ceramide [skeletal muscle cell] inhibits [Fatty Acid Oxidation] [mitochondria] (this step stimulates ROS [skeletal muscle cell])
11. ceramide [skeletal muscle cell] stimulates PKCzeta (PRKCZ) [skeletal muscle cell]
12. Sphingomyelin [skeletal muscle cell] is converted to ceramide [skeletal muscle cell] (catalysed by nSMase2 (SMPD3) {P}; PMID 33738905)
13. AMPK (PRKAG3) {P} [skeletal muscle cell] stimulates CPT1B [mitochondria] (PMID 29290500)
14. AMPK (PRKAG3) {P} [skeletal muscle cell] inhibits ER Stress [endoplasmic reticulum]
15. AMPK (PRKAG3) {P} [skeletal muscle cell] stimulates RPS6KB1 [skeletal muscle cell]
16. CPT1B [mitochondria] stimulates [Fatty Acid Oxidation] [mitochondria]
17. Oleic acid -- OA [skeletal muscle cell] (catalysed by CD36/FAT)
18. OA [skeletal muscle cell] leads to CPT1B [mitochondria] (dashed line; PMID 23329830)
19. ROS [skeletal muscle cell] leads to [Oxidative stress response] [skeletal muscle cell]
20. (TRAF1, ERN1 {P}) stimulates (MAPK8, EIF2AK2)
21. (IRS-1 (IRS1) {pY}, IRS-2 (IRS2)) is converted to (IRS-1 (IRS1) {pS, pY}, IRS-2 (IRS2)) (stimulated by RPS6KB1 [skeletal muscle cell], (MAPK8, EIF2AK2); PMID 29290500)
22. (IRS-1 (IRS1) {pS, pY}, IRS-2 (IRS2)) stimulates PI3K (PIK3R1) [skeletal muscle cell] (PMID 33738905)
23. PI3K (PIK3R1) [skeletal muscle cell] stimulates AKT1 {P} [skeletal muscle cell] (inhibited by (PP2A (PPP2CA), PKCzeta (PRKCZ)); PMID 33738905, 29290500)
24. Insulin -- INSR [skeletal muscle cell]
25. glucose acts on the receptor GLUT4 (SLC2A4) [skeletal muscle cell]
26. GLUT4 (SLC2A4) [skeletal muscle cell] is converted to [GLUT4 translocation] [skeletal muscle cell] (stimulated by AKT1 {P} [skeletal muscle cell]; PMID 33738905)

Members (23): TRAF1, CPT1B, RPS6KB1, ACSL1, MAPK8, TNFRSF1A, CD36, SLC2A4, ERN1, IRS1, IRS2, INSR, PPP2CA, PRKCZ, TNF, AKT1, PIK3R1, MAFA, INS, EIF2AK2, SMPD3, PDX1, PRKAG3

Compounds: ROS (ChEBI 26523), Palmitate (CHEBI:15756), Sphingomyelin (CHEBI:89490), ceramide (CHEBI:52639), Palmitoyl-CoA (CHEBI:15525), glucose (CHEBI:17234), Oleic acid (HMDB0000207), OA (HMDB0000207)

This is the pathway: Roles of ceramides in development of insulin resistance
Organism: Homo sapiens. WikiPathways WP5181.
Classified as: type 2 diabetes mellitus pathway; insulin signaling pathway; cell of skeletal muscle; atherosclerosis; diabetes mellitus; obesity

Ceramides and insulin resistance are connectedd. Ceramides are accumulated in tissues due to an excess of saturated fatty acids. In obese subjects, the amount of ceramides found in skeletal muscles is nearly double that of healthy subjects. 

Ceramides are produced mostly by the sphingolipid pathway. Besides the sphingolipid pathway, ceramides are also produced by the hydrolysis of sphingomyelin with the catalysis of nSMase2. 

In the cell, ceramides play a role in insulin resistance. Ceramides inhibit the binding of PDX-1 and MAFA transcription factors to insulin promoter. Ceramides cause ER stress, which activates extracellular signal-regulated kinase MAPK8 and EIF2AK2. This leads to the upregulation of serine phosphorylation while downregulating tyrosine phosphorylation of IRS-1. That, in turn, leads to the inhibition of recruitment and activation of PI3K. This leads to a downregulation in AKT1, an enzyme that stimulates the translocation of GLUT4. Ceramides also impair mitochondria functions and inhibit fatty acid oxidation, eventually leading to ROS and inflammation. Ceramides activate protein PP2A, which promotes the dephosphorylation of AKT1. PKCζ is also activated by ceramides to inhibit the activity of AKT1. 

Moreover, palmitoyl-CoA downregulates the phosphorylation of AMPK, which leads to the increase of ER stress in the cell and decreases in fatty acid oxidation. 

On the other hand, oleic acid inhibits the downregulation of AMPK caused by palmitoyl-CoA. Oleic acid also increases the expression of CPT1B, stimulating the fatty acid oxidation to reduce the inflammation in the cell.

Linked pathways: Oxidative stress response; Fatty Acid Oxidation; GLUT4 translocation; Sphingolipid pathway
Diagram labels: Legend; Skeletal muscle cell; Metabolite; Protein; Pathway
Notes on components:
- ACSL1: The activation is catalyzed by palmitoyl-coenzyme A synthetase
- PP2A (PPP2CA): Serine/threonine-protein phosphatase 2A catalytic subunit alpha isoform
- PKCzeta (PRKCZ): Serine/threonine-protein phosphatase 2A catalytic subunit alpha isoform
- PI3K (PIK3R1): PI3K subunit alpha
- EIF2AK2: Eukaryotic Translation Initiation Factor 2 Alpha Kinase 2
- nSMase2 (SMPD3) {P}: Sphingomyelin phosphodiesterase 2
Literature for components:
- TRAF1: PMID 26078196
- CPT1B: PMID 19553926
- ERN1 {P}: PMID 26078196
- IRS-1 (IRS1) {pS, pY}: PMID 20182627
- MAFA: PMID 25814122
- nSMase2 (SMPD3) {P}: PMID 33738905
- PDX1: PMID 25814122
- AMPK (PRKAG3) {P}: PMID 24037260
- IRS-1 (IRS1) {pY}: PMID 20182627
References:
- Sindhu S et al. (2021) Neutral sphingomyelinase-2 and cardiometabolic diseases. Obes Rev. PMID 33738905
- Kaneto H et al. (2010) Role of reactive oxygen species in the progression of type 2 diabetes and atherosclerosis. Mediators Inflamm. PMID 20182627
- Al-Rashed F et al. (2020) Neutral sphingomyelinase 2 regulates inflammatory responses in monocytes/macrophages induced by TNF-α. Sci Rep. PMID 33033337
- Bar-Tana J et al. (1973) Palmitoyl-coenzyme A synthetase. Mechanism of reaction. Biochem J. PMID 4722436
- Pinter K et al. (2013) Localisation of AMPK γ subunits in cardiac and skeletal muscles. J Muscle Res Cell Motil. PMID 24037260
- Kirwan JP (2013) Plasma ceramides target skeletal muscle in type 2 diabetes. Diabetes. PMID 23349544
- Palomer X et al. (2018) Palmitic and Oleic Acid: The Yin and Yang of Fatty Acids in Type 2 Diabetes Mellitus. Trends Endocrinol Metab. PMID 29290500
- Miljkovic I et al. (2009) Association of the CPT1B gene with skeletal muscle fat infiltration in Afro-Caribbean men. Obesity (Silver Spring). PMID 19553926
- Salvadó L et al. (2015) Targeting endoplasmic reticulum stress in insulin resistance. Trends Endocrinol Metab. PMID 26078196
- Lim JH et al. (2013) Oleic acid stimulates complete oxidation of fatty acids through protein kinase A-dependent activation of SIRT1-PGC1α complex. J Biol Chem. PMID 23329830
- Bellini L et al. (2015) Targeting sphingolipid metabolism in the treatment of obesity/type 2 diabetes. Expert Opin Ther Targets. PMID 25814122